Increase, Oxidative Stress leads to Altered Cell Differentiation Signaling
Key event relationship 3319, AOP-Wiki
Upstream event: Increase, Oxidative Stress
Downstream event: Altered Cell Differentiation Signaling

Taxa (evidence): human (low), mouse (high), rat (high), Pig (moderate)
Life stages: Juvenile (high), Adult (moderate)
Sex: Male (high), Female (low), Unspecific (low)

Part of:
- Deposition of energy leading to occurrence of bone loss (AOP 482)

Description:
Oxidative stress arises when the generation of free radicals surpasses the ability of cellular antioxidant defenses to neutralize them (Cabrera & Chihuailaf, 2011). Both reactive oxygen species (ROS) and reactive nitrogen species (RNS) are types of free radicals that can lead to oxidative stress (Ping et al., 2020); however, ROS are more frequently studied than RNS (Nagane et al., 2021). ROS can cause oxidative damage to biomacromolecules by reacting with DNA, proteins, and lipids, leading to functional alterations in these molecules (Ping et al., 2020). For instance, ROS interacting with lipids results in lipid peroxidation (Cabrera & Chihuailaf, 2011).
Cell differentiation pathways are the processes through which unspecialized cells, such as stem cells, develop into specialized cells with distinct functions (Soumelis and Liu, 2006). Disruptions in cell differentiation pathways can occur due to various mechanisms, including ROS production. Persistent activation or inhibition of these pathways can lead to aberrant cell fate decisions (Kharrazian, 2021). ROS plays a crucial role in inducing cell differentiation by modulating signaling pathways and influencing transcription, and excessively high or low amounts of ROS can hinder cell differentiation. For instance, the oxidation of specific cysteine residues in signaling proteins can alter their activity, leading to aberrant activation or inhibition of pathways such as Wnt, Notch, or TGF-β, which are essential for maintaining proper cell differentiation. The disrupted signaling can cause cells to deviate from their intended differentiation path, leading to abnormal cell states or even contributing to pathological conditions. For example, ROS plays crucial role in regulating bone remodeling and repair, impacting osteoblasts and osteoclast activities. Under healthy conditions, ROS generated by osteoclasts activate and balance bone resorption with bone reformation. Exogenous ROS, such as H2O2 and superoxide's initiate RANK signaling in macrophages and endogenous ROS activates TNF receptor associated factor 6, NOX1, and the transcription factors NFκB and nuclear factor of activated T-cells (Riegger et al., 2023). These disruptions can have significant consequences, contributing to various diseases (Wu et al., 2023). An increase of ROS can cause osteocyte apoptosis, leading to bone resorption through osteoclastogenic RANKL and additionally impair Wnt/β-catenin signaling (Riegger et al., 2023). The MAPK family pathway, crucial in regulating molecular processes such as cell differentiation, is activated in response to ROS production through calcium-induced phosphorylation of several kinases (Sinkala et al., 2021). ROS can activate the JAK/STAT pathway through oxidation of glutathione, a pathway which affects cell differentiation (Hu et al., 2023; Villalpando-Rodriguez & Gibson, 2021). Oxidative stress in bone cells can lead to increased expression of the receptor activator of nuclear factor kappa B ligand (RANKL) and Nrf2 activation (Tahimic & Globus, 2017; Tian et al., 2017). Following activation, Nrf2 then interferes with the activation of runt-related transcription factor 2 (Runx2), and depending on the level of oxidative stress, this may result in altered bone cell function (Kook et al., 2015).

Weight of evidence:
Overall weight of evidence: Moderate

Biological plausibility:
Many reviews describe the role of oxidative stress in cell differentiation signaling. The mechanisms through which oxidative stress can contribute to cell differentiation signaling via changes in signaling pathways are well-described. For example, oxidative stress can directly alter various pathways through protein oxidation (Ping et al., 2020; Schmidt-Ullrich et al., 2000; Valerie et al., 2007). Oxidation of cysteine and methionine residues, which are particularly sensitive to oxidation, can cause conformational change, protein expansion, and degradation, leading to changes in the protein levels of pathways involved in cell differentiation (Ping et al., 2020). Furthermore, oxidation of key residues in signaling proteins can alter their function, resulting in cell differentiation signaling. For example, oxidation of methionine 281 and 282 in the Ca2+/calmodulin binding domain of Ca2+/calmodulin-dependent protein kinase II (CaMKII) leads to constitutive activation of its kinase activity and subsequent downstream alterations in cell differentiation signaling. (Li et al., 2013; Ping et al., 2020). Similarly, during oxidative stress, tyrosine phosphatases can be inhibited by oxidation of a catalytic cysteine residue, resulting in increased phosphorylation of proteins in various cell differentiation signaling pathways (Schmidt-Ullrich et al., 2000; Valerie et al., 2007). Particularly relevant to this are the MAPK pathways. For example, the extracellular signal-regulated kinase (ERK) pathway is activated by upstream tyrosine kinases and relies on tyrosine phosphatases for deactivation (Lehtinen & Bonni, 2006; Valerie et al., 2007).
Furthermore, oxidative stress can indirectly influence cell differentiation signaling through oxidative DNA damage which can lead to mutations or changes in the gene expression of proteins in signaling pathways (Ping et al., 2020; Schmidt-Ullrich et al., 2000; Valerie et al., 2007). DNA damage surveillance proteins like ataxia telangiectasia mutated (ATM) kinase and ATM/Rad3-related (ATR) protein kinase phosphorylate over 700 proteins, leading to changes in downstream signaling (Nagane et al., 2021; Schmidt-Ullrich et al., 2000; Valerie et al., 2007). For example, ATM, activated by oxidative DNA damage, phosphorylates many proteins in the ERK, p38, and Jun N-terminal kinase (JNK) MAPK pathways, leading to various downstream effects (Nagane et al., 2021; Schmidt-Ullrich et al., 2000).
The response of oxidative stress on cell differentiation signaling has been studied extensively in disease. Here presented are examples relevant to a few cell types related to bone loss. Many other pathways are plausible but available research has highlighted these to be critical to disease.
Oxidative stress can induce signaling changes in the Wnt/β-catenin pathway, the RANK/RANKL pathway, the Nrf2/HO-1 pathway, and the MAPK pathways (Domazetovic et al., 2017a; Manolagas & Almeida, 2007; Tian et al., 2017).
The mechanisms of oxidative stress leading to cell differentiation signaling may be different for each pathway. For example, ROS-induced MAPK activation can be initiated through Ras-dependent signaling. Firstly, oxygen radicals mediate the phosphorylation of upstream epidermal growth factor receptors (EGFRs) on tyrosine residues, resulting in increased binding of growth factor receptor-bound protein 2 (Grb2) and subsequent activation of Ras signaling (Lehtinen & Bonni, 2006). Direct inhibition of MAPK phosphatases with hydroxyl radicals also activates this pathway (Li et al., 2013). In another mechanism, ROS competitively inhibit the Wnt/β-catenin pathway through the activation of forkhead box O (FoxO), which are involved in the antioxidant response and require binding of β-catenin for transcriptional activity (Tian et al., 2017).

Empirical evidence:
A few studies demonstrate greater changes to oxidative stress than to altered signaling. Microgravity exposure to preosteoblast cells showed a 0.24-fold decrease to the antioxidant Cu/Zn-superoxide dismutase (SOD) and a 0.36-fold decrease to p-Akt (Yoo et al., 2016). Bai et al. (2020) also demonstrated with multiple endpoints that ROS levels increased, and antioxidant enzyme levels decreased more than signaling pathways were altered.
Dose Concordance:
Many studies demonstrate dose concordance for this relationship, at the same doses. After simulated microgravity, changes to signaling pathways, increased ROS and MDA, and decreased antioxidants were found both in in vitro mouse-derived bone cells and in in vivo rat femurs. In Bone marrow mesenchymal stem cells (BM-MSCs) exposed to 0, 6 and 16 Gy of Co-60 gamma rays, ROS levels increased concurrently with decreased β-catenin expression levels when compared to controls (Zuo et al. 2019). Increased ROS levels and decreased antioxidants were found with changes in the RANK/RANKL pathway, Wnt/β-catenin pathway, Runx2, and MAPK pathways (Diao et al., 2018; Sun et al., 2013; Xin et al., 2015; Yoo et al., 2016). Osteocyte-like cells (MLO-Y4) treated with 20, 40 and 80 μM of ferric ammonium citrate (FAC) had increased ROS levels of 1.5-folds, 2-folds and 2.5-folds compared to the control respectively, and increased RANKL/β-actin expression levels (~1.8, 3.5 and 5.5-folds compared to the control respectively) (Ma et al. (2022).
A few studies also find that oxidative stress often occurs at lower doses than altered cell differentiation signaling. Bai et al. (2020) measured oxidative stress, shown by increased ROS and decreased antioxidant expression, at 2, 5, and 10 Gy of gamma rays. They also found Runx2 increased at the same doses, but the p53/p21 pathway was only significantly altered at 5 and 10 Gy (Bai et al., 2020). At similar doses, X-ray irradiated mouse osteoblast-like cell line MC3T3-E1 cells showed increased ROS and decreased antioxidants both 4 and 8 Gy (Kook et al., 2015). While HO-1 also increased at both 4 and 8 Gy, Nrf2 and Runx2 were measured altered at 8 Gy (Kook et al., 2015).
Time Concordance
Limited evidence shows that oxidative stress leads to altered signaling pathways in a time-concordance manner. When irradiated with X-rays and MCT3T3-E1 osteoblast-like cells show increase in ROS or levels of protein carbonylation, or a decrease in the levels of superoxide dismutase (SOD), catalase (CAT), GSTO1 or glutathione (GSH) at earlier timepoints than alterations in the signaling molecules p16, p21, Ceramide, Runx2, and HO-1 (Kook et al., 2015). The molecular-level changes occur quickly after irradiation. In human osteoblast-like SaOS-2 cells treated with various concentrations of butionine sulfoximine (BSO), GSH levels showed a significant decrease compared to the control 0, 3 and 6 days post treatment. The treated cells concurrently demonstrated a significant decrease of RANKL/OPG levels at 0,3 and 6 days post treatment (Romagnoli et al., 2013). In another study, starved MLO-Y4 osteocyte-like cells demonstrated that both H2O2 and RANKL significantly increased 24 hours post starvation treatment when compared to controls (Fontani et al. (2015).
Essentiality
Several studies have investigated the essentiality of the relationship, where the blocking or attenuation of the upstream KE causes a change in frequency of the downstream KE. Antioxidants (N-acetyl cysteine, curcumin) were shown to restore or reduce ROS levels closer to control levels following radiation or microgravity exposure, respectively. Signaling proteins in the RANKL/osteoprotegerin (OPG) ratio were decreased and brought closer to control levels (Kook et al., 2015; Xin et al., 2015). Hydrogen rich medium showed reduced ROS with restoration of RANKL signaling levels to controls (Sun et al., 2013). Polyphenol S3 (60 mg/kg/d) treatment was found to reverse the effect of microgravity on CAT, SOD and MDA, returning the levels to near control values. Meanwhile, Runx2 mRNA levels and β-catenin/β-actin levels increased following treatment (Diao et al., 2018). It was observed when treated with butionine sulfoximine (BSO), a specific inhibitor of γ-glutamylcysteine synthetase, GSH levels were significantly decreased for all days compared to the control and RANKL/OPG were significantly increased for all days (0, 3, 6 days) relative to the control (Romagnoli et al. 2013).

Uncertainties and inconsistencies:
- MAPK pathways can exhibit varied responses after exposure to oxidative stress. The expected response is an increase in the activity of the ERK, JNK, and p38 pathways as protein phosphatases, involved in the inactivation of MAPK pathways, are deactivated by oxidative stress (Valerie et al., 2007). Although some studies show a decrease (Yoo et al., 2016).
- The assays employed in studies to assess the KEs may lead to variations in the quantitative understanding of observations.

Known modulating factors:
Modulating factor | Details | Effects on the KER | References
Drug | N-acetyl cysteine (antioxidant) | Treatment of osteoblast-like cells with 5 mM restored ROS levels, SOD activity, and the level of proteins in the Nrf2/HO-1 pathway. | Kook et al., 2015
Drug | Curcumin (antioxidant) | Treatment of osteoblast-like cells with 4 µM reduced ROS levels and the RANKL/OPG ratio. Treatment of rats with 40 mg/kg of body weight reduced oxidative stress and the RANKL/OPG ratio. | Xin et al., 2015
Media | Hydrogen-rich (antioxidant) | Osteoblasts in a medium consisting of 75% H2, 20% O2, and 5% CO2 (vol/vol/vol) showed a reduction in ROS production and restoration of normal signaling. | Sun et al., 2013
Drug | Melatonin (antioxidant) | Treatment with 200 nM melatonin reversed the effect of microgravity on Cu/Zn-SOD and Mn-SOD to control levels. | Yoo et al., 2016
Drug | Polyphenol S3 | Polyphenol S3 treatment reverses the effect of microgravity on CAT, SOD and MDA, returning the levels to near control values when S3 is used at high dose (60mg/kg/d). β-catenin/β-actin levels increased following treatment and simulated microgravity. | Diao et al., 2018

Quantitative understanding:
The table below provides some representative examples of quantitative linkages between the two key events. It was difficult to identify a general trend across all the studies due to differences in experimental design and reporting of the data. All reported findings are statistically significant at various alpha levels as listed in the original sources

Response-response relationship:
Dose/Incidence Concordance
Reference | Experiment Description | Result
Kook et al., 2015 | In vitro. MC3T3-E1 osteoblast-like cells were irradiated with 2, 4, and 8 Gy of X-rays (1.5 Gy/min). ROS were measured with a fluorescent probe, and SOD, CAT, and GSH antioxidant activities were determined with assay kits. Protein levels in the Nrf2/HO-1 signaling pathway were determined by either western blot or RT-PCR. | ROS increased linearly at 2 and 4 Gy up to 1.4-fold at 8 Gy (significant changes at 4 Gy and 8 Gy). GSH and SOD were decreased 0.7-fold at 4 Gy and 0.5-fold at 8 Gy (insignificant increases at 2 Gy). CAT was also decreased but not significantly. HO-1 increased 3.3-fold after 4 Gy and 4.9-fold after 8 Gy (insignificant increase at 2 Gy). Nrf2 increased 2.3-fold after 8 Gy. Runx2 mRNA was decreased 0.5-fold after 8 Gy.
Bai et al., 2020 | In vitro. Rat-derived bone marrow-derived mesenchymal stem cells (bmMSCs) were irradiated with 2, 5, and 10 Gy of 137Cs gamma rays. Mitochondrial and cellular ROS levels were determined with fluorescent probes. RT-qPCR was performed to measure antioxidant enzyme expression. Protein expression in various signaling pathways was measured by western blot. | Mitochondrial ROS increased 1.6-fold at 2 Gy (non-significant), 2-fold at 5 Gy, and 2.3-fold at 10 Gy. Cellular ROS increased 1.2-fold at 2 Gy, 1.5-fold at 5 Gy, and 2.1-fold at 10 Gy. Antioxidants SOD1, SOD2, and CAT all decreased about 0.9-fold (ns for SOD2) after 2 Gy, 0.8- to 0.7-fold at 5 Gy, and 0.7- to 0.4-fold at 10 Gy. Runx2 decreased 0.9-fold at 2 and 5 Gy and 0.6-fold at 10 Gy. p21 increased 1.6-fold at 5 Gy and 2.5-fold at 10 Gy. p53 increased 1.6-fold at 5 Gy and 1.7-fold at 10 Gy. p16 remained unchanged.
Xin et al., 2015 | In vitro and in vivo. In vitro. MC3T3-E1 osteoblast-like cells were exposed to microgravity for 96 hours. ROS were determined with a fluorescent probe and the RANK/RANKL pathway was measured using RANKL and OPG assay kits. In vivo. Male 8-week-old Sprague-Dawley rats were exposed to hind-limb suspension for 6 weeks. Femur and plasma MDA and femur sulfhydryl levels were measured with assay kits and the RANK/RANKL pathway was measured in the femur using RANKL and OPG assay kits. | In vitro. ROS increased 1.5-fold and the RANKL/OPG ratio increased 1.6-fold. In vivo. Serum and femur MDA increased 1.4-fold and femur sulfhydryl decreased 0.6-fold. The RANKL/OPG ratio increased 3.5-fold.
Sun et al., 2013 | In vitro. MC3T3-E1 osteoblast-like cells were exposed to microgravity (0.01G) for 96 hours. ROS production was measured by a fluorescent probe. The RANKL/OPG ratio was determined by assay kit and Runx2 mRNA expression was determined by RT-qPCR | ROS increased 1.5-fold. The RANKL/OPG ratio increased 1.6-fold. Runx2 expression decreased 0.4-fold.
Yoo et al., 2016 | In vitro. Preosteoblast MC3T3-E1 cells were exposed to microgravity conditions by a 3D clinostat at a speed from 1-10 rpm. Oxidative stress was measured by Cu/Zn-SOD, Mn-SOD and catalase activity. Signaling molecules, phosphorylation of the mechanistic target of rapamycin p-(mTOR), and p-ERK were measured by western blot. | Following microgravity exposure, Cu/Zn-SOD and Mn-SOD levels decreased by 0.24 and 0.65-fold, respectively. Signaling molecules p-mTOR and p-ERK decreased by 0.58-fold.
Diao et al., 2018 | In vivo. The left femur of rats was studied after exposure to simulated microgravity. Oxidative stress was measured by MDA, SOD, and CAT levels. RANK/RANKL signaling pathway was measured in rat femur by enzyme-linked immunoassay detection of OPG/RANKL molecules. Signaling molecule, Runx2, mRNA levels were measured by quantitative real time PCR. The Wnt/β-catenin pathway was measured by western blot for β-catenin protein levels. | MDA increased by 1.4-fold. SOD and CAT levels decreased by 0.4-fold. OPG/RANKL decreased by 0.6-fold. Runx2 mRNA levels decreased 0.04-fold (Fig 8d). β-catenin decreased 0.6-fold.
Ma et al., 2022 | In vitro. MLO-Y4 osteocyte-like cells were treated with ferric ammonium citrate (FAC) at concentration of 20, 40 and 80 μM. ROS levels were measured with flow cytometry. RANKL/β-actin levels were assessed with western blotting. | ROS levels increased 1.5-folds, 2-folds and 2.5-folds with each increasing dose of FAC (20, 40, 80 μM) compared to the control. RANKL/β-actin expression levels increased approximately 1.8-folds, 3.5-folds and 5.5-folds with each increasing dose of FAC (20, 40, 80 μM) compared to the control.
Zuo et al., 2019 | Ex vivo. Bone marrow mesenchymal stem cells (BM-MSCs) were isolated from 3-month-old female rats exposed to 0, 6 and 16 Gy of Co-60 gamma rays at 0.56 Gy/min. Cellular ROS was measured with a 2′,7′-dichlorodihydrofluorescein diacetate (DCF-DA) stain and examined by flow cytometry. β-catenin expression levels were measured with quantitative real-time PCR, western blot and immunochemistry. | ROS levels increased significantly after 6 Gy of radiation compared to the control. β-catenin expression levels decreased after 6 Gy of radiation compared to the control.

Time scale:
Time Concordance
Reference | Experiment Description | Result
Kook et al., 2015 | In vitro. MC3T3-E1 osteoblast-like cells were irradiated with X-rays (1.5 Gy/min). ROS were measured with a fluorescent probe, and SOD, CAT, and GSH antioxidant activities were determined with assay kits. Protein levels in the Nrf2/HO-1 signaling pathway were determined by either western blot or RT-PCR. | After 1 day and 8 Gy, ROS increased 1.4-fold, GSH decreased 0.5-fold, and SOD decreased 0.5-fold. CAT was also decreased but not significantly. After 1 day and 8 Gy, Nrf2 increased 2.3-fold. After 2 days and 8 Gy, HO-1 increased 4.9-fold. After 3 days and 8 Gy, Runx2 mRNA was decreased 0.5-fold.
Romagnoli et al., 2013 | In vitro. Human osteoblast-like SaOS-2 cells were treated with concentrations butionine sulfoximine (BSO). Cellular GSH protein levels were measured using bicinchoninic acid. RANKL/OPG markers were assessed with Quantitative real-time PCR. | Cells treated with BSO showed significant progressive decrease of GSH levels over the course of 6 days compared to the control group. Concurrently, levels of RANKL/OPG significantly increased with increasing days (0, 3, 6 days) compared to the control.
Fontani et al., 2015 | In vitro. MLO-Y4 osteocyte-like cells were starved. Intracellular H2O2 was measured by cell-permeant 2′,7′-dichlorodihydrofluorescein diacetate, a chemically reduced form of fluorescein and analyzed by fluorescence spectrophotometric analysis. RANKL was measured using quantitative sandwich enzyme immunoassay kits. | H2O2 significantly increased 24 hours post starvation treatment when compared to controls. Concurrently, RANKL increased significantly 24 hours post treatment when compared to controls.

Feedback loops:
ROS can upregulate protein kinase C, which stimulates the production of ceramide from sphingomyelinase. Ceramide activates NADPH oxidase, which can then produce more ROS (Soloviev & Kizub, 2019). Lastly, the MAPK pathway also exhibits a feedback loop. ERK can regulate ROS levels indirectly through p22phox, which increases ROS and upregulates antioxidants by Nrf2 activation. JNK activation can lead to FoxO activation, thereby resulting in antioxidant production (Arfin et al., 2021; Essers et al., 2004).

Taxonomic applicability:
Based on the prioritized studies presented here, the evidence of taxonomic applicability is low for humans despite there being strong plausibility as the evidence only includes in vitro human cell-derived models. The taxonomic applicability for mice and rats is considered high as there is much available data using in vivo rodent models that demonstrate the concordance of the relationship. In terms of sex applicability, all in vivo studies that indicated the sex of the animals used male animals, therefore, the evidence for males is high and females is considered to be low for this KER. The majority of studies used adolescent animals, with a few using adult animals. Preadolescent animals were not used to support the KER; however, the relationship in preadolescent animals is still plausible.

References:
Arfin, S. et al. (2021), “Oxidative Stress in Cancer Cell Metabolism”, Antioxidants 2021, Vol. 10/5, MDPI, Basel, https://doi.org/10.3390/ANTIOX10050642
Bai, J. et al. (2020), "Irradiation-induced senescence of bone marrow mesenchymal stem cells aggravates osteogenic differentiation dysfunction via paracrine signaling", American Journal of Physiology - Cell Physiology, Vol. 318/5, American Physiological Society, https://doi.org/10.1152/ajpcell.00520.2019
Cabrera, M. P. and R. H. Chihuailaf (2011), “Antioxidants and the integrity of ocular tissues”, Veterinary medicine international, Vol. 2011, https://doi.org/10.4061/2011/905153
Diao, Y. et al. (2018), "Polyphenols (S3) Isolated from Cone Scales of Pinus koraiensis Alleviate Decreased Bone Formation in Rat under Simulated Microgravity", Scientific Reports, Vol. 8/1, Nature, https://doi.org/10.1038/s41598-018-30992-8
Domazetovic, V. et al. (2017a), "Oxidative stress in bone remodeling: role of antioxidants", Clinical cases in mineral and bone metabolism, Vol. 14/2, https://doi.org/10.11138/ccmbm/2017.14.1.209
Fontani, F. et al. (2015), “Glutathione, N-acetylcysteine and lipoic acid down-regulate starvation-induced apoptosis, RANKL/OPG ratio and sclerostin in osteocytes: involvement of JNK and ERK1/2 signalling”, Calcified tissue international, Vol. 96/4, Springer, London, https://doi.org/10.1007/s00223-015-9961-0
Hu, Q. et al. (2023), “JAK/STAT pathway: Extracellular signals, diseases, immunity, and therapeutic regimens”, Frontiers in bioengineering and biotechnology, Vol. 11, Frontiers Media, Lausanne, https://doi.org/10.3389/fbioe.2023.1110765
Kharrazian D. (2021), “Exposure to Environmental Toxins and Autoimmune Conditions”, Integrative medicine (Encinitas, Calif.), Vol. 20/2.
Kook, S. H. et al. (2015), “Irradiation inhibits the maturation and mineralization of osteoblasts via the activation of Nrf2/HO-1 pathway”, Molecular and Cellular Biochemistry, Vol. 410/1–2, Springer Nature, London, https://doi.org/10.1007/s11010-015-2559-z
Lehtinen, M. and A. Bonni. (2006), "Modeling Oxidative Stress in the Central Nervous System", Current Molecular Medicine, Vol. 6/8, https://doi.org/10.2174/156652406779010786.
Li, J. et al. (2013), "Oxidative Stress and Neurodegenerative Disorders", International Journal of Molecular Sciences, Vol. 14/12, https://doi.org/10.3390/ijms141224438.
Ma, J. et al. (2022), “Iron overload induced osteocytes apoptosis and led to bone loss in Hepcidin-/- mice through increasing sclerostin and RANKL/OPG”, Bone, Vol. 164, Elsevier, Amsterdam, https://doi.org/10.1016/j.bone.2022.116511
Manolagas, S. C. and M. Almeida. (2007), "Gone with the Wnts: β-Catenin, T-Cell Factor, Forkhead Box O, and Oxidative Stress in Age-Dependent Diseases of Bone, Lipid, and Glucose Metabolism", Molecular Endocrinology, Vol. 21/11, Oxford University Press, Oxford, https://doi.org/10.1210/me.2007-0259
Essers, M. A. et al. (2004), “FOXO transcription factor activation by oxidative stress mediated by the small GTPase Ral and JNK”. The EMBO journal, Vol. 23/24, EMBO, https://doi.org/10.1038/sj.emboj.7600476
Nagane, M. et al. (2021), "DNA damage response in vascular endothelial senescence: Implication for radiation-induced cardiovascular diseases", Journal of Radiation Research, Vol. 62/4, Oxford University Press, Oxford, https://doi.org/10.1093/jrr/rrab032
Ping, Z. et al. (2020), "Oxidative Stress in Radiation-Induced Cardiotoxicity", Oxidative Medicine and Cellular Longevity, Vol. 2020, Hindawi, London, https://doi.org/10.1155/2020/3579143
Ramadan, R. et al. (2021), "The role of connexin proteins and their channels in radiation-induced atherosclerosis", Cellular and Molecular Life Sciences, Vol. 78, Nature, https://doi.org/10.1007/s00018-020-03716-3
Riegger, Jana et al. (2023) “Oxidative stress as a key modulator of cell fate decision in osteoarthritis and osteoporosis: a narrative review”, Cellular & molecular biology letters, Vol. 28/1 doi:10.1186/s11658-023-00489-y
Romagnoli, C. et al. (2013), “Role of GSH/GSSG redox couple in osteogenic activity and osteoclastogenic markers of human osteoblast-like SaOS-2 cells”, The FEBS journal, Vol. 280/3, Wiley, Hoboken, https://doi.org/10.1111/febs.12075
Schmidt-Ullrich, R. K. et al. (2000), "Signal transduction and cellular radiation responses.", Radiation research, Vol. 153/3, BioOne, https://doi.org/10.1667/0033-7587(2000)153[0245:stacrr]2.0.co;2
Sinkala, M. et al. (2021), “Integrated molecular characterisation of the MAPK pathways in human cancers reveals pharmacologically vulnerable mutations and gene dependencies”, Communications biology, Vol. 4/1, Springer, London, https://doi.org/10.1038/s42003-020-01552-6
Soloviev, A. I. and I. V. Kizub. (2019), "Mechanisms of vascular dysfunction evoked by ionizing radiation and possible targets for its pharmacological correction", Biochemical Pharmacology, Vol. 159, Elsevier, Amsterdam, https://doi.org/10.1016/j.bcp.2018.11.019
Soumelis, V. and Y. J. Liu (2006), “From plasmacytoid to dendritic cell: morphological and functional switches during plasmacytoid pre-dendritic cell differentiation”, European journal of immunology, Vol. 36/9, Wiley, Hoboken, https://doi.org/10.1002/eji.200636026
Sun, Y. et al. (2013), "Treatment of hydrogen molecule abates oxidative stress and alleviates bone loss induced by modeled microgravity in rats", Osteoporosis International, Vol. 24/3, Nature, https://doi.org/10.1007/s00198-012-2028-4
Tahimic, C. G. T. and R. K. Globus. (2017), “Redox Signaling and Its Impact on Skeletal and Vascular Responses to Spaceflight”, International Journal of Molecular Sciences, Vol. 18/10, MDPI, Basel, https://doi.org/10.3390/IJMS18102153
Tian, Y. et al. (2017), "The impact of oxidative stress on the bone system in response to the space special environment", International Journal of Molecular Sciences, Vol. 18/10, MDPI, Basel, https://doi.org/10.3390/ijms18102132
Valerie, K. et al. (2007), "Radiation-induced cell signaling: inside-out and outside-in", Molecular Cancer Therapeutics, Vol. 6/3, American Association for Cancer Research, https://doi.org/10.1158/1535-7163.MCT-06-0596
Villalpando-Rodriguez, G. E. and S. B. Gibson (2021), “Reactive Oxygen Species (ROS) Regulates Different Types of Cell Death by Acting as a Rheostat”, Oxidative medicine and cellular longevity, Vol. 2021, John Wiley & Sons, Hoboken, https://doi.org/10.1155/2021/9912436
Wu, H. et al., (2023), “Molecular mechanisms of environmental exposures and human disease. Nature reviews” Genetics, Vol. 24/5, Springer, London, https://doi.org/10.1038/s41576-022-00569-3
Xin, M. et al. (2015), "Attenuation of hind-limb suspension-induced bone loss by curcumin is associated with reduced oxidative stress and increased vitamin D receptor expression", Osteoporosis International, Vol. 26/11, Nature, https://doi.org/10.1007/s00198-015-3153-7
Yoo, Y. M., T. Y. Han and H. S. Kim. (2016), "Melatonin suppresses autophagy induced by clinostat in preosteoblast MC3T3-E1 cells", International Journal of Molecular Sciences, Vol. 17/4, MDPI, Basel, https://doi.org/10.3390/ijms17040526
Zuo, R. et al. (2019), “BM-MSC-derived exosomes alleviate radiation-induced bone loss by restoring the function of recipient BM-MSCs and activating Wnt/β-catenin signaling”, Stem cell research & therapy, Vol. 10/1, Spinger, London, https://doi.org/10.1186/s13287-018-1121-9